3'(2'),5'-bisphosphate nucleotidase 1 (gene BPNT1, UniProt Q3ZCK3, BMDBP00195)

Organism: Bos taurus
Type: enzyme
EC: 3.1.3.7, 3.1.3.57
General function: Carbohydrate transport and metabolism
Specific function: Converts adenosine 3'-phosphate 5'-phosphosulfate (PAPS) to adenosine 5'-phosphosulfate (APS) and 3'(2')-phosphoadenosine 5'- phosphate (PAP) to AMP. Has 1000-fold lower activity towards inositol 1,4-bisphosphate (Ins(1,4)P2) and inositol 1,3,4-trisphosphate (Ins(1,3,4)P3), but does not hydrolyze Ins(1)P, Ins(3,4)P2, Ins(1,3,4,5)P4 or InsP6 (By similarity).

Reactions:
Phosphoadenosine phosphosulfate + Water => Adenosine phosphosulfate + Hydrogen phosphate

Associated metabolites:
Adenosine monophosphate; Adenosine 3',5'-diphosphate; Magnesium; Phosphate; Lithium